Rhodococcus equi infection
KEGG disease H01021
Category: Bacterial infectious disease

Rhodococcus equi is an aerobic, gram-positive bacillus. R. equi infection is rare in humans, but it can cause potentially fatal disease in immunocompromised patients. Although the clinical spectrum of R. equi infection is broad, pulmonary involvement is a predominant feature in most cases.

## Pathogens
  Rhodococcus equi

## Classification
  Human diseases in ICD-11 classification > 01 Certain infectious or parasitic diseases > Mycobacterial diseases > 1B2Z  Mycobacterial diseases, unspecified
  Genome-based classification of infectious diseases > Bacterial infections > Infections caused by actinobacteria

## Cross-references
  ICD-11: 1B2Z

## References
  Guyssens V et al. Invasive infection with Rhodococcus equi--two case reports and review of literature. Acta Clin Belg 65:271-5 (2010) doi:10.1179/acb.2010.058
  Yamshchikov AV et al. Rhodococcus equi infection. Lancet Infect Dis 10:350-9 (2010) doi:10.1016/S1473-3099(10)70068-2
  Vestbo J et al. Severe Rhodococcus equi pneumonia: case report and literature review. Eur J Clin Microbiol Infect Dis 10:762-8 (1991) PMID:1810733
